Curated chemical-gene interactions, Comparative Toxicogenomics Database
Organism: Gallus gallus

The compound results in decreased expression of mRNA:
- IGF1, THRSP (PMID 26894911)

The compound results in increased expression of mRNA:
- CYP1A4 (PMID 26894911)

Compound: IMOL S-140 (MeSH C011582)
